Bcl6 (MGI:MGI:107187)
GO-CAM causal activity model. Organism: Mus musculus.

Annotated activities:
- Bcl6 has DNA-binding transcription repressor activity, RNA polymerase II-specific; input Adar [direct assay: PMID 23209284]
- Bcl6 has RNA polymerase II cis-regulatory region sequence-specific DNA binding; input Fcer2a [direct assay: PMID 9110977]
- Bcl6 has RNA polymerase II cis-regulatory region sequence-specific DNA binding; input Ighe [direct assay: PMID 10490661]
- Bcl6 has RNA polymerase II cis-regulatory region sequence-specific DNA binding; input Nfkb1 [direct assay: PMID 15611242]
- Bcl6 has chromatin DNA binding; input Gzmb; occurs in CD8-positive, alpha-beta T cell [direct assay: PMID 17125145]
- Bcl6 has chromatin binding; input Il18 [direct assay: PMID 12817026]
- Bcl6 has chromatin binding; input Prdm1 [direct assay: PMID 15240705]
- Bcl6 has chromatin binding [sequence orthology: GO_REF:0000008]
- Bcl6 has intronic transcription regulatory region sequence-specific DNA binding [direct assay: PMID 24863065]
- Bcl6 acts causally upstream of or within negative regulation of mast cell cytokine production [mutant phenotype: PMID 15950739]
- Bcl6 acts causally upstream of or within negative regulation of type 2 immune response [genetic interaction: PMID 10438949]
- Bcl6 acts causally upstream of or within spermatogenesis [mutant phenotype: PMID 11092811]
- Bcl6 acts causally upstream of or within negative regulation of apoptotic process [mutant phenotype: PMID 11092811]
- Bcl6 acts causally upstream of or within heterochromatin formation (occurs in cerebral cortex) [genetic interaction: PMID 23160044]
- Bcl6 acts causally upstream of or within negative regulation of Rho protein signal transduction [mutant phenotype: PMID 15860730]
- Bcl6 acts causally upstream of or within regulation of cell population proliferation [mutant phenotype: PMID 15240675]
- Bcl6 acts causally upstream of or within negative regulation of transcription by RNA polymerase II (input Il6) [direct assay: PMID 15507530]
- Bcl6 acts causally upstream of or within negative regulation of cell population proliferation [mutant phenotype: PMID 15507530, PMID 15611242]
- Bcl6 acts causally upstream of or within negative regulation of transcription by RNA polymerase II (input Prdm1) [direct assay: PMID 15240705]
- Bcl6 acts causally upstream of or within regulation of GTPase activity [mutant phenotype: PMID 15860730]
- Bcl6 acts causally upstream of or within regulation of transcription by RNA polymerase II [genetic interaction: PMID 24863065]
- Bcl6 acts causally upstream of or within Rho protein signal transduction (occurs in macrophage; occurs in bone marrow) [genetic interaction: PMID 15860730]
- Bcl6 acts causally upstream of or within B cell differentiation (results in acquisition of features of B cell) [genetic interaction: PMID 14647274]
- Bcl6 acts causally upstream of or within cell morphogenesis (occurs in bone marrow) [mutant phenotype: PMID 15860730]
- Bcl6 acts causally upstream of or within negative regulation of T-helper 2 cell differentiation [genetic interaction: PMID 12594267]
- Bcl6 acts causally upstream of or within negative regulation of transcription by RNA polymerase II (input Il5) [direct assay: PMID 12097386]
- Bcl6 acts causally upstream of or within regulation of memory T cell differentiation [mutant phenotype: PMID 15240675]
- Bcl6 acts causally upstream of or within type 2 immune response [mutant phenotype: PMID 9171827]
- Bcl6 acts causally upstream of or within negative regulation of transcription by RNA polymerase II (input Il18) [direct assay: PMID 12817026]
- Bcl6 acts causally upstream of or within negative regulation of cellular senescence [mutant phenotype: PMID 23209284]
- Bcl6 acts causally upstream of or within negative regulation of transcription by RNA polymerase II [direct assay: PMID 15659391, PMID 23160044]
- Bcl6 acts causally upstream of or within regulation of inflammatory response [mutant phenotype: PMID 9110977]
- Bcl6 acts causally upstream of or within negative regulation of Notch signaling pathway [genetic interaction: PMID 23160044]
- Bcl6 acts causally upstream of or within negative regulation of isotype switching to IgE isotypes [mutant phenotype: PMID 10490661]
- Bcl6 acts causally upstream of or within erythrocyte development (occurs in spleen; results in development of reticulocyte) [mutant phenotype: PMID 15661395]
- Bcl6 acts causally upstream of or within actin cytoskeleton organization (occurs in macrophage; occurs in bone marrow) [mutant phenotype: PMID 15860730]
- Bcl6 acts causally upstream of or within negative regulation of transcription by RNA polymerase II (input Ighe) [direct assay: PMID 10490661]
- Bcl6 acts causally upstream of or within intracellular protein localization [mutant phenotype: PMID 15860730]
- Bcl6 acts causally upstream of or within positive regulation of cell motility [mutant phenotype: PMID 15860730]
- Bcl6 acts causally upstream of or within negative regulation of cell-matrix adhesion [mutant phenotype: PMID 15860730]
- Bcl6 acts causally upstream of or within negative regulation of transcription by RNA polymerase II (input Gzmb) [direct assay: PMID 17125145]
- Bcl6 acts causally upstream of or within negative regulation of transcription by RNA polymerase II (input Nfkb1) [mutant phenotype: PMID 15611242]
- Bcl6 acts causally upstream of or within positive regulation of neuron differentiation [direct assay: PMID 23160044]
- Bcl6 acts causally upstream of or within germinal center formation [mutant phenotype: PMID 9110977]
- Bcl6 acts causally upstream of or within negative regulation of cell differentiation [mutant phenotype: PMID 15240705]
- Bcl6 acts causally upstream of or within positive regulation of B cell proliferation [mutant phenotype: PMID 9171827]
- Bcl6 has protein binding; input Cdkn2a [physical interaction: PMID 15567177]
- Bcl6 has protein binding; input Cul3 [physical interaction: PMID 24863065]
- Bcl6 has protein binding; input Irf8 [physical interaction: PMID 25331958]
- Bcl6 has protein binding; input Bcl6b [physical interaction: PMID 9632807]
- Bcl6 has protein binding; input Sirt1; occurs in cerebral cortex [physical interaction: PMID 23160044]
- Bcl6 has sequence-specific DNA binding; input Ighe [direct assay: PMID 15659391]
Other statements:
- Bcl6 (located in nucleus) [sequence orthology: GO_REF:0000008]